BET3 (SGD:S000001776)
GO-CAM causal activity model. Organism: Saccharomyces cerevisiae S288C.

Annotated activities:
- BET3 acts in endoplasmic reticulum to Golgi vesicle-mediated transport [PMID 8590804]
- BET3 acts in macroautophagy (part of cellular response to nitrogen starvation) [PMID 25581738]
- BET3 acts in cytoplasm to vacuole targeting by the Cvt pathway (input APE1) [PMID 25581738]
- BET3 acts in intra-Golgi vesicle-mediated transport [PMID 11239471]
Other statements:
- BET3 (contributes to guanyl-nucleotide exchange factor activity) [PMID 11102533]
- BET3 (located in cis-Golgi network membrane) [PMID 9564032]
- BET3 (located in cytosol) [PMID 26928762]
- BET3 (part of TRAPPI protein complex) [PMID 11239471]
- BET3 (part of TRAPPII protein complex) [PMID 11239471]
- BET3 (part of TRAPPIII protein complex) [PMID 20375281]